Organism: Xylella fastidiosa (strain Temecula1 / ATCC 700964)

Sub-pathway: spermidine from putrescine
Step 1 of 1: Polyamine aminopropyltransferase, gene speE (PD_0112), UniProt Q87F26, EC 2.5.1.16
  S-adenosyl 3-(methylsulfanyl)propylamine + putrescine = S-methyl-5'-thioadenosine + spermidine + H(+) [RHEA:12721]
  Location: Cytoplasm
  Evidence for the pathway: by sequence model

Pathway: spermidine biosynthesis (amine and polyamine biosynthesis) in Xylella fastidiosa (strain Temecula1 / ATCC 700964).
